L-isoleucine biosynthesis I (from threonine)

Organism: Arabidopsis thaliana
Source: AraCyc PMN 17

Identifier: ILEUSYN-PWY
Pathway class: L-isoleucine Biosynthesis
Part of: superpathway of isoleucine and valine biosynthesis; superpathway of L-isoleucine biosynthesis I; superpathway of branched chain amino acid biosynthesis
References: PMID 7767237, 12427039, 16594052, 12068099, 12228340, 13405870, 16743051, 5076220, 355220

Summary:
Supporting evidence for this pathway in Arabidopsis thaliana col: This pathway is on the list of Common Viridiplantae Pathways (CVP) generated for the COMET project, which includes pathways that are thought to be present in all or most Viridiplantae species including algae. All UPP pathways are automatically imported into databases regardless of Pathologic predictions. Summary from MetaCyc: The pathway of L-isoleucine biosynthesis from L-threonine is a five-step pathway that shares its last four steps with the pathway of L-valine biosynthesis. These entwined pathways are part of the superpathway of branched chain amino acid biosynthesis, that generates not only L-isoleucine and L-valine, but also L-leucine. As a consequence of having several of its component enzymes involved in the synthesis of three different amino acids, the pathway of isoleucine biosynthesis is subject to regulation by all three amino acids. The first enzyme in the pathway, threonine deaminase, is downregulated by isoleucine and leucine, but is upregulated by valine. The following pathway step, catalyzed by acetohydroxybutanoate synthase / acetolactate synthase (AHAS I) and acetolactate synthase / acetohydroxybutanoate synthase (AHAS III), is inhibited by all three amino acids. This apparent paradox of valine stimulation of step one followed by valine inhibition of step two is a product of the preference of AHAS III for processing of the isoleucine precursor 2-oxobutanoate rather than the valine precursor pyruvate. When valine is abundant in the cell, both AHAS enzymes are inhibited, blocking valine production and potentially disrupting isoleucine synthesis as well. However, the stimulation of threonine deaminase generates a substantial pool of 2-oxobutanoate. Combined with the high affinity of AHAS III for this compound, this allows the isoleucine synthesis to continue despite inhibition caused by the parallel valine synthesis pathway. Enteric bacteria such as Escherichia coli and Salmonella enterica have been shown to possess two types of threonine dehydratases - a catabolic enzyme, which is induced by threonine (see catabolic threonine dehydratase), and a consistitutively-produced biosynthetic enzyme (threonine deaminase) [PMID 13405870]. Both enzymes convert threonine to 2-oxobutanoate, but differ in their regulation and expression. Biosynthetic threonine dehydratases were also described in several soil bacteria [PMID 16743051]. A survey of 75 soil isolates capable of growth on L-threonine revealed a group of three organisms that possessed substantial L-threonine dehydratase activity, to the exclusion of any other threonine-catabolyzing enzyme [PMID 5076220]. The group consisted of Corynebacterium sp. and two Brevibacterium isolates. The enzyme from Corynebacterium sp. was partially purified, and was found to be of the biosynthetic type on the criteria that its formation was consitutive, it was susceptible to inhibition by L-isoleucine, L-valine protected against denaturation and was a positive effector and antagonist of isoleucine, and neither AMP nor ADP acted as effectors [PMID 16743051]. Interestingly, even though the enzyme was of the biosynthetic type, the researchers found that much of the threonine in these organisms was converted to propanoate in a catabolic pathway identical to that described in L-threonine degradation I. Thus, the biosynthetic enzyme was recruited to a catabolic pathway. A biosynthetic threonine dehydratase was also reported in Serratia marcescens [PMID 355220].

Steps:
1. L-threonine => (Z)-2-aminobutenoate + H2O (RXN-15122)
   no enzyme is linked to this step in the database
2. (Z)-2-aminobutenoate => 2-iminobutanoate (RXN-15121; spontaneous)
3. 2-iminobutanoate + H2O => 2-oxobutanoate + ammonium (EC 3.5.99.10; RXN-15123; spontaneous)
   follows step 1
4. H+ + pyruvate + 2-oxobutanoate => (S)-2-aceto-2-hydroxybutanoate + CO2 (EC 2.2.1.6; ACETOOHBUTSYN-RXN)
   enzyme: acetolactate synthase, encoded by AT3G48560; evidence: PMID 7767237, 16594052. Note: Acetolactate synthase is the first common enzyme in the biosynthetic pathways of branched-chain amino acids leucine, isoleucine and valine. It is feedback inhibited by the end products leucine, isoleucine and valine. The enzyme is also the target of three classes of herbicides. Point mutations of the enzyme have been isolated and the plants were shown to be herbicide resistant. The sequence of the enzyme is highly conserved in bacteria, yeast and higher plants. The Arabidopsis protein sequence has a chloroplast transit peptide.
   follows step 1
5. H+ + (S)-2-aceto-2-hydroxybutanoate + NADPH => (R)-2,3-dihydroxy-3-methylpentanoate + NADP+ (EC 1.1.1.86; ACETOOHBUTREDUCTOISOM-RXN)
   no enzyme is linked to this step in the database
6. (R)-2,3-dihydroxy-3-methylpentanoate => (3S)-3-methyl-2-oxopentanoate + H2O (EC 4.2.1.9; DIHYDROXYMETVALDEHYDRAT-RXN)
   enzyme: dihydroxyacid dehydratase, encoded by AT3G23940
7. L-glutamate + (3S)-3-methyl-2-oxopentanoate <=> L-isoleucine + 2-oxoglutarate (EC 2.6.1.42; BRANCHED-CHAINAMINOTRANSFERILEU-RXN)
   enzyme: branched-chain amino acid aminotransferase, encoded by Atbcat-1 (AT1G10060); located in mitochondrion; evidence: PMID 15821880, 12068099. Note: Atbcat-1 (AT1G10060) encodes a mitochondrial branched-chain amino acid aminotransferase. It can complement the yeast leu/iso-leu/val auxotrophy mutant. The location of the enzyme in mitochondria suggested its role in branched-chain amino acid degradation[PMID 12068099]. In-vitro assay of purified recombinant Atbcat-1 indicated the enzyme is capable degrade all three branched-chain amino acids. It has highest substrate affinity towards isoleucine, followed by leucine then valine[PMID 15821880].
   enzyme: branched-chain-amino-acid transaminase, encoded by Atbact-5 (AT5G65780); located in chloroplast; evidence: PMID 12068099. Note: Atbcat-2 (AT1G10070), Atbcat-3 (AT3G49680) and Atbcat-5 (AT5G65780) each encodes a chloroplast branched-chain amino acid aminotransferase. They can complement the yeast leu/iso-leu/val auxotrophy mutant. The location of the enzymes in chloroplast suggested their roles in branched-chain amino acid biosynthesis.
   enzyme: branched-chain amino acid aminotransferase, encoded by Atbcat-2 (AT1G10070); located in chloroplast; evidence: PMID 12068099. Note: Atbcat-2 (AT1G10070), Atbcat-3 (AT3G49680) and Atbcat-5 (AT5G65780) each encodes a chloroplast branched-chain amino acid aminotransferase. They can complement the yeast leu/iso-leu/val auxotrophy mutant. The location of the enzymes in chloroplast suggested their roles in branched-chain amino acid biosynthesis.
   enzyme: branched-chain amino acid aminotransferase, encoded by Atbcat-3 (AT3G49680); located in chloroplast; evidence: PMID 18162591, 12068099. Note: Atbcat-2 (AT1G10070), Atbcat-3 (AT3G49680) and Atbcat-5 (AT5G65780) each encodes a chloroplast branched-chain amino acid aminotransferase. They can complement the yeast leu/iso-leu/val auxotrophy mutant. The location of the enzymes in chloroplast suggested their roles in branched-chain amino acid biosynthesis.

Genes (9): CSR1, AT3G23940, BCAT-1, ATBCAT-5, BCAT-2, BCAT3, AT5G27410, AT3G05190, OMR1
